MNXR175497: cerebrosidase

Reaction: Ceramides + Sugar = a glycosyl-N-acylsphingosine + H2O
Not balanced or not checked.
Compounds:
- Ceramides (MNXM1106783; seedM:cpd26685), C4H7NO3*2, charge 0, SMILES [*]C(=O)N[C@@H](CO)[C@@H]([*])O
- Sugar (MNXM3094; keggC:C11477)
- a glycosyl-N-acylsphingosine (MNXM740902; metacycM:GLYCOSYL-N-ACYLSPHINGOSINE), C29H54NO8*, charge 0, SMILES [*]C(=O)NC(CO[C@@H]1O[C@H](CO)C(O)[C@H](O)[C@H]1O)C(O)/C=C/CCCCCCCCCCCCCCCCC
- H2O (WATER; mnx:WATER), H2O, charge 0, SMILES [H]O[H]
EC numbers: 3.2.1.62 (glycosylceramidase)

The same reaction in each source database:
- ModelSEED rxn19867 (cerebrosidase; GLYCOSYLCERAMIDASE-RXN.c; glycosyl ceramide glycosylhydrolase; glycosyl-N-acylsphingosine glycohydrolase; glycosylceramidase; lactase-phlorizin hydrolase; phloretin-glucosidase; phloridzin beta-glucosidase; phloridzin glucosidase; phlorizin hydrolase): H2O + Glycosyl-N-acylsphingosine = Ceramides + Sugar
